A KEGG ortholog group

Functional classification:
  KEGG Orthology (KO) > Not Included in Pathway or Brite > Unclassified: signaling and cellular processes > Others

Name of this ortholog: hemerythrin
KEGG ortholog K07216
Symbol: hr

Genes in model organisms:
  Pseudomonas aeruginosa PAO1: PA1673

Cross-references:
  COG: COG2703

References:
  Karlsen OA et al. Characterization of a prokaryotic haemerythrin from the methanotrophic bacterium Methylococcus capsulatus (Bath). FEBS J 272:2428-40 (2005) PMID:15885093
